# preprotein translocase subunit YajC
KEGG ortholog K03210
Symbol: yajC

## Pathways
Quorum sensing (map02024)
Protein export (map03060)
Bacterial secretion system (map03070)

## Functional classification
KEGG Orthology (KO) > Brite Hierarchies > Protein families: signaling and cellular processes > Secretion system
Secretion system > Sec (secretion) system > Prokaryotic Sec-SRP core components

## Genes in model organisms
Escherichia coli K-12 MG1655: yajC
Bacillus subtilis subsp. subtilis 168: yajC
Mycobacterium tuberculosis H37Rv: yajC
Pseudomonas aeruginosa PAO1: PA3822

## Cross-references
COG: COG1862
TC: 3.A.5.1 3.A.5.2

## References
Flower AM. The SecY translocation complex: convergence of genetics and structure. Trends Microbiol 15:203-10 (2007) doi:10.1016/j.tim.2007.03.001
Mao C et al. Stoichiometry of SecYEG in the active translocase of Escherichia coli varies with precursor species. Proc Natl Acad Sci U S A 110:11815-20 (2013) doi:10.1073/pnas.1303289110
